MDC1 (mediator of DNA damage checkpoint 1)
Homo sapiens, CollecTRI2

Regulator class: candidate transcription cofactor
Content: signed links from curated resources and from text mining of abstracts (ExTRI2); counts in brackets are statements of an increase or a decrease

Activated targets (18):
- AR (androgen receptor): ExTRI2; PMID 25934801
- ATM (ATM serine/threonine kinase): ExTRI2 (4 up, 0 down); PMID 30022091, 14695167, 18981219
- BCL2 (BCL2 apoptosis regulator): ExTRI2; PMID 21853275
- BRCA1 (BRCA1 DNA repair associated): ExTRI2; PMID 19001859, 32290222, 23038782, 20837706
- CAV1 (caveolin 1): ExTRI2; PMID 21551225
- CAV2 (caveolin 2): ExTRI2; PMID 21551225
- CCNB1 (cyclin B1): ExTRI2; PMID 35320416
- CDKN1A (cyclin dependent kinase inhibitor 1A): ExTRI2 (2 up, 0 down); PMID 26221067, 25934801
- CDKN3 (cyclin dependent kinase inhibitor 3): ExTRI2; PMID 18981219
- CHEK1 (checkpoint kinase 1): ExTRI2 (3 up, 0 down); PMID 21482717, 12607005, 30720168, 34974185
- CHEK2 (checkpoint kinase 2): ExTRI2; PMID 12551934, 30720168, 34974185
- ESR1 (estrogen receptor 1): ExTRI2; PMID 7209425, 26221067
- MDM2 (MDM2 proto-oncogene): ExTRI2 (2 up, 0 down); PMID 18471438
- NBN (nibrin): ExTRI2; PMID 18678890, 23588667
- NFAT5 (nuclear factor of activated T cells 5): ExTRI2 (2 up, 0 down); PMID 20711462
- RBBP8 (RB binding protein 8, endonuclease): ExTRI2; PMID 22635276
- TOPBP1 (DNA topoisomerase II binding protein 1): ExTRI2 (2 up, 0 down); PMID 21482717, 23891287
- VCL (vinculin): ExTRI2; PMID 25934801

Repressed targets (10):
- AURKA (aurora kinase A): ExTRI2; PMID 18635967
- BAX (BCL2 associated X, apoptosis regulator): ExTRI2; PMID 21853275
- BBC3 (BCL2 binding component 3): ExTRI2; PMID 21853275
- CYCS (cytochrome c, somatic): ExTRI2; PMID 21853275
- IGF1 (insulin like growth factor 1): ExTRI2; PMID 21460853
- IGHD (immunoglobulin heavy constant delta): ExTRI2; PMID 16427010
- MIR223 (microRNA 223): ExTRI2; PMID 35624466
- PLK1 (polo like kinase 1): ExTRI2; PMID 18635967
- PMAIP1 (phorbol-12-myristate-13-acetate-induced protein 1): ExTRI2; PMID 21853275
- POLI (DNA polymerase iota): ExTRI2; PMID 17554310

Targets with no sign in the literature, given a positive sign by the database's default rules (13):
- CDH1 (cadherin 1): ExTRI2; PMID 25592380, 35320416
- TP53 (tumor protein p53): ExTRI2; PMID 17535811, 30720168
- RNF168 (ring finger protein 168): ExTRI2; PMID 32290222
- PRKDC (protein kinase, DNA-activated, catalytic subunit): ExTRI2; PMID 15377652
- TP53BP1 (tumor protein p53 binding protein 1): ExTRI2; PMID 18504301, 32290222, 23209566, 20837706
- FOS (Fos proto-oncogene, AP-1 transcription factor subunit): ExTRI2; PMID 36894562
- WNT4 (Wnt family member 4): ExTRI2; PMID 7209425
- EREG (epiregulin): ExTRI2; PMID 9706628, 33947745
- VIM (vimentin): ExTRI2; PMID 25592380
- CDH2 (cadherin 2): ExTRI2; PMID 25592380
- IGFBP4 (insulin like growth factor binding protein 4): ExTRI2; PMID 7209425
- RNF8 (ring finger protein 8): ExTRI2; PMID 32290222, 24240613
- CD40 (CD40 molecule): ExTRI2; PMID 36894562
